Possible Homo sapiens genes, matched automatically to the figure's text: TNKS, APC, CTNNB1

Caption: Compounds that target components of WNT pathway. Schematic representation of the β-catenin-dependent WNT signaling pathway alongside pharmaceutical modulators. These are strategically designed to inhibit WNT pathway activity, acting at various stages, including inhibition of WNT ligand maturation and secretion, of WNT ligand-receptor complex interactions, and of key molecular players within the β-catenin-dependent intracellular WNT signaling cascade. These include small molecule inhibitors, peptide antagonists, and monoclonal antibodies
Paper: Emerging roles and biomarker potential of WNT6 in human cancers. Joana M. Ferreira, et al. Cell Commun Signal. 2024;22(NA). PMC11552340, F3
Pathway figure: Compounds that target components of WNT pathway
